T-box(His) regulon
Clostridium difficile 630, RegPrecise 3

Biological process: Amino acid metabolism
Effector: His-tRNA
Regulator family: RF00230
Regulog: T-box(His) - Clostridiaceae
Regulator type: RNA regulatory element
Size: 3 genes in 1 operons
Method: comparative genomics reconstruction; positions are relative to the first gene's start codon

Regulated operons:
- hisX-hisY-hisZ. Element: TAAATGCTAAGAAAA... at -387 (score 93.7). Genes: hisX (CD1774): Histidine ABC transporter, histidine-binding protein (TC 3.A.1); hisY (CD1775): Histidine ABC transporter, permease protein; hisZ (CD1776): Histidine ABC transporter, ATP-binding protein.
